entinostat (part 9 of 13)
Homo sapiens, Comparative Toxicogenomics Database, MeSH C118739

- [NOG protein co-treated with entinostat co-treated with dorsomorphin co-treated with 4-(5-benzo(1,3)dioxol-5-yl-4-pyridin-2-yl-1H-imidazol-2-yl)benzamide] results in decreased expression of PCDHB6 mRNA (PMID 27188386)
- [NOG protein co-treated with entinostat co-treated with dorsomorphin co-treated with 4-(5-benzo(1,3)dioxol-5-yl-4-pyridin-2-yl-1H-imidazol-2-yl)benzamide] results in decreased expression of PCDHB7 mRNA (PMID 27188386)
- [NOG protein co-treated with entinostat co-treated with dorsomorphin co-treated with 4-(5-benzo(1,3)dioxol-5-yl-4-pyridin-2-yl-1H-imidazol-2-yl)benzamide] results in decreased expression of PCM1 mRNA (PMID 27188386)
- [NOG protein co-treated with entinostat co-treated with dorsomorphin co-treated with 4-(5-benzo(1,3)dioxol-5-yl-4-pyridin-2-yl-1H-imidazol-2-yl)benzamide] results in decreased expression of PCMTD1 mRNA (PMID 27188386)
- [NOG protein co-treated with entinostat co-treated with dorsomorphin co-treated with 4-(5-benzo(1,3)dioxol-5-yl-4-pyridin-2-yl-1H-imidazol-2-yl)benzamide] results in decreased expression of PCSK5 mRNA (PMID 27188386)
- [NOG protein co-treated with entinostat co-treated with dorsomorphin co-treated with 4-(5-benzo(1,3)dioxol-5-yl-4-pyridin-2-yl-1H-imidazol-2-yl)benzamide] results in decreased expression of PDCD4 mRNA (PMID 27188386)
- [NOG protein co-treated with entinostat co-treated with dorsomorphin co-treated with 4-(5-benzo(1,3)dioxol-5-yl-4-pyridin-2-yl-1H-imidazol-2-yl)benzamide] results in decreased expression of PDE10A mRNA (PMID 27188386)
- [NOG protein co-treated with entinostat co-treated with dorsomorphin co-treated with 4-(5-benzo(1,3)dioxol-5-yl-4-pyridin-2-yl-1H-imidazol-2-yl)benzamide] results in decreased expression of PDE3B mRNA (PMID 27188386)
- [NOG protein co-treated with entinostat co-treated with dorsomorphin co-treated with 4-(5-benzo(1,3)dioxol-5-yl-4-pyridin-2-yl-1H-imidazol-2-yl)benzamide] results in decreased expression of PDE4B mRNA (PMID 27188386)
- [NOG protein co-treated with entinostat co-treated with dorsomorphin co-treated with 4-(5-benzo(1,3)dioxol-5-yl-4-pyridin-2-yl-1H-imidazol-2-yl)benzamide] results in decreased expression of PDLIM7 mRNA (PMID 27188386)
- [NOG protein co-treated with entinostat co-treated with dorsomorphin co-treated with 4-(5-benzo(1,3)dioxol-5-yl-4-pyridin-2-yl-1H-imidazol-2-yl)benzamide] results in decreased expression of PEX13 mRNA (PMID 27188386)
- [NOG protein co-treated with entinostat co-treated with dorsomorphin co-treated with 4-(5-benzo(1,3)dioxol-5-yl-4-pyridin-2-yl-1H-imidazol-2-yl)benzamide] results in decreased expression of PGAP1 mRNA (PMID 27188386)
- [NOG protein co-treated with entinostat co-treated with dorsomorphin co-treated with 4-(5-benzo(1,3)dioxol-5-yl-4-pyridin-2-yl-1H-imidazol-2-yl)benzamide] results in decreased expression of PHC2 mRNA (PMID 27188386)
- [NOG protein co-treated with entinostat co-treated with dorsomorphin co-treated with 4-(5-benzo(1,3)dioxol-5-yl-4-pyridin-2-yl-1H-imidazol-2-yl)benzamide] results in decreased expression of PHF20L1 mRNA (PMID 27188386)
- [NOG protein co-treated with entinostat co-treated with dorsomorphin co-treated with 4-(5-benzo(1,3)dioxol-5-yl-4-pyridin-2-yl-1H-imidazol-2-yl)benzamide] results in decreased expression of PHTF2 mRNA (PMID 27188386)
- [NOG protein co-treated with entinostat co-treated with dorsomorphin co-treated with 4-(5-benzo(1,3)dioxol-5-yl-4-pyridin-2-yl-1H-imidazol-2-yl)benzamide] results in decreased expression of PIK3CA mRNA (PMID 27188386)
- [NOG protein co-treated with entinostat co-treated with dorsomorphin co-treated with 4-(5-benzo(1,3)dioxol-5-yl-4-pyridin-2-yl-1H-imidazol-2-yl)benzamide] results in decreased expression of PIK3R1 mRNA (PMID 27188386)
- [NOG protein co-treated with entinostat co-treated with dorsomorphin co-treated with 4-(5-benzo(1,3)dioxol-5-yl-4-pyridin-2-yl-1H-imidazol-2-yl)benzamide] results in decreased expression of PIK3R3 mRNA (PMID 27188386)
- [NOG protein co-treated with entinostat co-treated with dorsomorphin co-treated with 4-(5-benzo(1,3)dioxol-5-yl-4-pyridin-2-yl-1H-imidazol-2-yl)benzamide] results in decreased expression of PKP4 mRNA (PMID 27188386)
- [NOG protein co-treated with entinostat co-treated with dorsomorphin co-treated with 4-(5-benzo(1,3)dioxol-5-yl-4-pyridin-2-yl-1H-imidazol-2-yl)benzamide] results in decreased expression of PLCH1 mRNA (PMID 27188386)
- [NOG protein co-treated with entinostat co-treated with dorsomorphin co-treated with 4-(5-benzo(1,3)dioxol-5-yl-4-pyridin-2-yl-1H-imidazol-2-yl)benzamide] results in decreased expression of PLD5 mRNA (PMID 27188386)
- [NOG protein co-treated with entinostat co-treated with dorsomorphin co-treated with 4-(5-benzo(1,3)dioxol-5-yl-4-pyridin-2-yl-1H-imidazol-2-yl)benzamide] results in decreased expression of PLEKHA3 mRNA (PMID 27188386)
- [NOG protein co-treated with entinostat co-treated with dorsomorphin co-treated with 4-(5-benzo(1,3)dioxol-5-yl-4-pyridin-2-yl-1H-imidazol-2-yl)benzamide] results in decreased expression of PLEKHG1 mRNA (PMID 27188386)
- [NOG protein co-treated with entinostat co-treated with dorsomorphin co-treated with 4-(5-benzo(1,3)dioxol-5-yl-4-pyridin-2-yl-1H-imidazol-2-yl)benzamide] results in decreased expression of PLEKHM3 mRNA (PMID 27188386)
- [NOG protein co-treated with entinostat co-treated with dorsomorphin co-treated with 4-(5-benzo(1,3)dioxol-5-yl-4-pyridin-2-yl-1H-imidazol-2-yl)benzamide] results in decreased expression of PLPP4 mRNA (PMID 27188386)
- [NOG protein co-treated with entinostat co-treated with dorsomorphin co-treated with 4-(5-benzo(1,3)dioxol-5-yl-4-pyridin-2-yl-1H-imidazol-2-yl)benzamide] results in decreased expression of PLXNC1 mRNA (PMID 27188386)
- [NOG protein co-treated with entinostat co-treated with dorsomorphin co-treated with 4-(5-benzo(1,3)dioxol-5-yl-4-pyridin-2-yl-1H-imidazol-2-yl)benzamide] results in decreased expression of POU3F1 mRNA (PMID 27188386)
- [NOG protein co-treated with entinostat co-treated with dorsomorphin co-treated with 4-(5-benzo(1,3)dioxol-5-yl-4-pyridin-2-yl-1H-imidazol-2-yl)benzamide] results in decreased expression of PPM1A mRNA (PMID 27188386)
- [NOG protein co-treated with entinostat co-treated with dorsomorphin co-treated with 4-(5-benzo(1,3)dioxol-5-yl-4-pyridin-2-yl-1H-imidazol-2-yl)benzamide] results in decreased expression of PPOX mRNA (PMID 27188386)
- [NOG protein co-treated with entinostat co-treated with dorsomorphin co-treated with 4-(5-benzo(1,3)dioxol-5-yl-4-pyridin-2-yl-1H-imidazol-2-yl)benzamide] results in decreased expression of PPP1R3E mRNA (PMID 27188386)
- [NOG protein co-treated with entinostat co-treated with dorsomorphin co-treated with 4-(5-benzo(1,3)dioxol-5-yl-4-pyridin-2-yl-1H-imidazol-2-yl)benzamide] results in decreased expression of PPP1R9A mRNA (PMID 27188386)
- [NOG protein co-treated with entinostat co-treated with dorsomorphin co-treated with 4-(5-benzo(1,3)dioxol-5-yl-4-pyridin-2-yl-1H-imidazol-2-yl)benzamide] results in decreased expression of PPP2R2D mRNA (PMID 27188386)
- [NOG protein co-treated with entinostat co-treated with dorsomorphin co-treated with 4-(5-benzo(1,3)dioxol-5-yl-4-pyridin-2-yl-1H-imidazol-2-yl)benzamide] results in decreased expression of PPP3CA mRNA (PMID 27188386)
- [NOG protein co-treated with entinostat co-treated with dorsomorphin co-treated with 4-(5-benzo(1,3)dioxol-5-yl-4-pyridin-2-yl-1H-imidazol-2-yl)benzamide] results in decreased expression of PRDM16 mRNA (PMID 27188386)
- [NOG protein co-treated with entinostat co-treated with dorsomorphin co-treated with 4-(5-benzo(1,3)dioxol-5-yl-4-pyridin-2-yl-1H-imidazol-2-yl)benzamide] results in decreased expression of PRICKLE1 mRNA (PMID 27188386)
- [NOG protein co-treated with entinostat co-treated with dorsomorphin co-treated with 4-(5-benzo(1,3)dioxol-5-yl-4-pyridin-2-yl-1H-imidazol-2-yl)benzamide] results in decreased expression of PRKD1 mRNA (PMID 27188386)
- [NOG protein co-treated with entinostat co-treated with dorsomorphin co-treated with 4-(5-benzo(1,3)dioxol-5-yl-4-pyridin-2-yl-1H-imidazol-2-yl)benzamide] results in decreased expression of PRMT2 mRNA (PMID 27188386)
- [NOG protein co-treated with entinostat co-treated with dorsomorphin co-treated with 4-(5-benzo(1,3)dioxol-5-yl-4-pyridin-2-yl-1H-imidazol-2-yl)benzamide] results in decreased expression of PROS1 mRNA (PMID 27188386)
- [NOG protein co-treated with entinostat co-treated with dorsomorphin co-treated with 4-(5-benzo(1,3)dioxol-5-yl-4-pyridin-2-yl-1H-imidazol-2-yl)benzamide] results in decreased expression of PRSS23 mRNA (PMID 27188386)
- [NOG protein co-treated with entinostat co-treated with dorsomorphin co-treated with 4-(5-benzo(1,3)dioxol-5-yl-4-pyridin-2-yl-1H-imidazol-2-yl)benzamide] results in decreased expression of PRUNE2 mRNA (PMID 27188386)
- [NOG protein co-treated with entinostat co-treated with dorsomorphin co-treated with 4-(5-benzo(1,3)dioxol-5-yl-4-pyridin-2-yl-1H-imidazol-2-yl)benzamide] results in decreased expression of PTCH1 mRNA (PMID 27188386)
- [NOG protein co-treated with entinostat co-treated with dorsomorphin co-treated with 4-(5-benzo(1,3)dioxol-5-yl-4-pyridin-2-yl-1H-imidazol-2-yl)benzamide] results in decreased expression of PTGIS mRNA (PMID 27188386)
- [NOG protein co-treated with entinostat co-treated with dorsomorphin co-treated with 4-(5-benzo(1,3)dioxol-5-yl-4-pyridin-2-yl-1H-imidazol-2-yl)benzamide] results in decreased expression of PTGR3 mRNA (PMID 27188386)
- [NOG protein co-treated with entinostat co-treated with dorsomorphin co-treated with 4-(5-benzo(1,3)dioxol-5-yl-4-pyridin-2-yl-1H-imidazol-2-yl)benzamide] results in decreased expression of PTPN21 mRNA (PMID 27188386)
- [NOG protein co-treated with entinostat co-treated with dorsomorphin co-treated with 4-(5-benzo(1,3)dioxol-5-yl-4-pyridin-2-yl-1H-imidazol-2-yl)benzamide] results in decreased expression of PTPN5 mRNA (PMID 27188386)
- [NOG protein co-treated with entinostat co-treated with dorsomorphin co-treated with 4-(5-benzo(1,3)dioxol-5-yl-4-pyridin-2-yl-1H-imidazol-2-yl)benzamide] results in decreased expression of PTPRO mRNA (PMID 27188386)
- [NOG protein co-treated with entinostat co-treated with dorsomorphin co-treated with 4-(5-benzo(1,3)dioxol-5-yl-4-pyridin-2-yl-1H-imidazol-2-yl)benzamide] results in decreased expression of PTX3 mRNA (PMID 27188386)
- [NOG protein co-treated with entinostat co-treated with dorsomorphin co-treated with 4-(5-benzo(1,3)dioxol-5-yl-4-pyridin-2-yl-1H-imidazol-2-yl)benzamide] results in decreased expression of PURG mRNA (PMID 27188386)
- [NOG protein co-treated with entinostat co-treated with dorsomorphin co-treated with 4-(5-benzo(1,3)dioxol-5-yl-4-pyridin-2-yl-1H-imidazol-2-yl)benzamide] results in decreased expression of RAB18 mRNA (PMID 27188386)
- [NOG protein co-treated with entinostat co-treated with dorsomorphin co-treated with 4-(5-benzo(1,3)dioxol-5-yl-4-pyridin-2-yl-1H-imidazol-2-yl)benzamide] results in decreased expression of RAB27A mRNA (PMID 27188386)
- [NOG protein co-treated with entinostat co-treated with dorsomorphin co-treated with 4-(5-benzo(1,3)dioxol-5-yl-4-pyridin-2-yl-1H-imidazol-2-yl)benzamide] results in decreased expression of RAB33A mRNA (PMID 27188386)
- [NOG protein co-treated with entinostat co-treated with dorsomorphin co-treated with 4-(5-benzo(1,3)dioxol-5-yl-4-pyridin-2-yl-1H-imidazol-2-yl)benzamide] results in decreased expression of RAP1GDS1 mRNA (PMID 27188386)
- [NOG protein co-treated with entinostat co-treated with dorsomorphin co-treated with 4-(5-benzo(1,3)dioxol-5-yl-4-pyridin-2-yl-1H-imidazol-2-yl)benzamide] results in decreased expression of RASA2 mRNA (PMID 27188386)
- [NOG protein co-treated with entinostat co-treated with dorsomorphin co-treated with 4-(5-benzo(1,3)dioxol-5-yl-4-pyridin-2-yl-1H-imidazol-2-yl)benzamide] results in decreased expression of RAX mRNA (PMID 27188386)
- [NOG protein co-treated with entinostat co-treated with dorsomorphin co-treated with 4-(5-benzo(1,3)dioxol-5-yl-4-pyridin-2-yl-1H-imidazol-2-yl)benzamide] results in decreased expression of RBM24 mRNA (PMID 27188386)
- [NOG protein co-treated with entinostat co-treated with dorsomorphin co-treated with 4-(5-benzo(1,3)dioxol-5-yl-4-pyridin-2-yl-1H-imidazol-2-yl)benzamide] results in decreased expression of RBMS1 mRNA (PMID 27188386)
- [NOG protein co-treated with entinostat co-treated with dorsomorphin co-treated with 4-(5-benzo(1,3)dioxol-5-yl-4-pyridin-2-yl-1H-imidazol-2-yl)benzamide] results in decreased expression of REC8 mRNA (PMID 27188386)
- [NOG protein co-treated with entinostat co-treated with dorsomorphin co-treated with 4-(5-benzo(1,3)dioxol-5-yl-4-pyridin-2-yl-1H-imidazol-2-yl)benzamide] results in decreased expression of RFX3 mRNA (PMID 27188386)
- [NOG protein co-treated with entinostat co-treated with dorsomorphin co-treated with 4-(5-benzo(1,3)dioxol-5-yl-4-pyridin-2-yl-1H-imidazol-2-yl)benzamide] results in decreased expression of RGS20 mRNA (PMID 27188386)
- [NOG protein co-treated with entinostat co-treated with dorsomorphin co-treated with 4-(5-benzo(1,3)dioxol-5-yl-4-pyridin-2-yl-1H-imidazol-2-yl)benzamide] results in decreased expression of RIN2 mRNA (PMID 27188386)
- [NOG protein co-treated with entinostat co-treated with dorsomorphin co-treated with 4-(5-benzo(1,3)dioxol-5-yl-4-pyridin-2-yl-1H-imidazol-2-yl)benzamide] results in decreased expression of ROBO1 mRNA (PMID 27188386)
- [NOG protein co-treated with entinostat co-treated with dorsomorphin co-treated with 4-(5-benzo(1,3)dioxol-5-yl-4-pyridin-2-yl-1H-imidazol-2-yl)benzamide] results in decreased expression of ROBO2 mRNA (PMID 27188386)
- [NOG protein co-treated with entinostat co-treated with dorsomorphin co-treated with 4-(5-benzo(1,3)dioxol-5-yl-4-pyridin-2-yl-1H-imidazol-2-yl)benzamide] results in decreased expression of RPH3AL mRNA (PMID 27188386)
- [NOG protein co-treated with entinostat co-treated with dorsomorphin co-treated with 4-(5-benzo(1,3)dioxol-5-yl-4-pyridin-2-yl-1H-imidazol-2-yl)benzamide] results in decreased expression of RPL31 mRNA (PMID 27188386)
- [NOG protein co-treated with entinostat co-treated with dorsomorphin co-treated with 4-(5-benzo(1,3)dioxol-5-yl-4-pyridin-2-yl-1H-imidazol-2-yl)benzamide] results in decreased expression of RPL37 mRNA (PMID 27188386)
- [NOG protein co-treated with entinostat co-treated with dorsomorphin co-treated with 4-(5-benzo(1,3)dioxol-5-yl-4-pyridin-2-yl-1H-imidazol-2-yl)benzamide] results in decreased expression of RPS15A mRNA (PMID 27188386)
- [NOG protein co-treated with entinostat co-treated with dorsomorphin co-treated with 4-(5-benzo(1,3)dioxol-5-yl-4-pyridin-2-yl-1H-imidazol-2-yl)benzamide] results in decreased expression of RSPH1 mRNA (PMID 27188386)
- [NOG protein co-treated with entinostat co-treated with dorsomorphin co-treated with 4-(5-benzo(1,3)dioxol-5-yl-4-pyridin-2-yl-1H-imidazol-2-yl)benzamide] results in decreased expression of RSPO2 mRNA (PMID 27188386)
- [NOG protein co-treated with entinostat co-treated with dorsomorphin co-treated with 4-(5-benzo(1,3)dioxol-5-yl-4-pyridin-2-yl-1H-imidazol-2-yl)benzamide] results in decreased expression of RTN1 mRNA (PMID 27188386)
- [NOG protein co-treated with entinostat co-treated with dorsomorphin co-treated with 4-(5-benzo(1,3)dioxol-5-yl-4-pyridin-2-yl-1H-imidazol-2-yl)benzamide] results in decreased expression of RUBCN mRNA (PMID 27188386)
- [NOG protein co-treated with entinostat co-treated with dorsomorphin co-treated with 4-(5-benzo(1,3)dioxol-5-yl-4-pyridin-2-yl-1H-imidazol-2-yl)benzamide] results in decreased expression of RYR3 mRNA (PMID 27188386)
- [NOG protein co-treated with entinostat co-treated with dorsomorphin co-treated with 4-(5-benzo(1,3)dioxol-5-yl-4-pyridin-2-yl-1H-imidazol-2-yl)benzamide] results in decreased expression of S1PR3 mRNA (PMID 27188386)
- [NOG protein co-treated with entinostat co-treated with dorsomorphin co-treated with 4-(5-benzo(1,3)dioxol-5-yl-4-pyridin-2-yl-1H-imidazol-2-yl)benzamide] results in decreased expression of SALL3 mRNA (PMID 27188386)
- [NOG protein co-treated with entinostat co-treated with dorsomorphin co-treated with 4-(5-benzo(1,3)dioxol-5-yl-4-pyridin-2-yl-1H-imidazol-2-yl)benzamide] results in decreased expression of SATB1 mRNA (PMID 27188386)
- [NOG protein co-treated with entinostat co-treated with dorsomorphin co-treated with 4-(5-benzo(1,3)dioxol-5-yl-4-pyridin-2-yl-1H-imidazol-2-yl)benzamide] results in decreased expression of SCAPER mRNA (PMID 27188386)
- [NOG protein co-treated with entinostat co-treated with dorsomorphin co-treated with 4-(5-benzo(1,3)dioxol-5-yl-4-pyridin-2-yl-1H-imidazol-2-yl)benzamide] results in decreased expression of SCUBE2 mRNA (PMID 27188386)
- [NOG protein co-treated with entinostat co-treated with dorsomorphin co-treated with 4-(5-benzo(1,3)dioxol-5-yl-4-pyridin-2-yl-1H-imidazol-2-yl)benzamide] results in decreased expression of SCUBE3 mRNA (PMID 27188386)
- [NOG protein co-treated with entinostat co-treated with dorsomorphin co-treated with 4-(5-benzo(1,3)dioxol-5-yl-4-pyridin-2-yl-1H-imidazol-2-yl)benzamide] results in decreased expression of SDC2 mRNA (PMID 27188386)
- [NOG protein co-treated with entinostat co-treated with dorsomorphin co-treated with 4-(5-benzo(1,3)dioxol-5-yl-4-pyridin-2-yl-1H-imidazol-2-yl)benzamide] results in decreased expression of SEC24B-AS1 mRNA (PMID 27188386)
- [NOG protein co-treated with entinostat co-treated with dorsomorphin co-treated with 4-(5-benzo(1,3)dioxol-5-yl-4-pyridin-2-yl-1H-imidazol-2-yl)benzamide] results in decreased expression of SEMA5A mRNA (PMID 27188386)
- [NOG protein co-treated with entinostat co-treated with dorsomorphin co-treated with 4-(5-benzo(1,3)dioxol-5-yl-4-pyridin-2-yl-1H-imidazol-2-yl)benzamide] results in decreased expression of SENP7 mRNA (PMID 27188386)
- [NOG protein co-treated with entinostat co-treated with dorsomorphin co-treated with 4-(5-benzo(1,3)dioxol-5-yl-4-pyridin-2-yl-1H-imidazol-2-yl)benzamide] results in decreased expression of SEPSECS mRNA (PMID 27188386)
- [NOG protein co-treated with entinostat co-treated with dorsomorphin co-treated with 4-(5-benzo(1,3)dioxol-5-yl-4-pyridin-2-yl-1H-imidazol-2-yl)benzamide] results in decreased expression of SERP2 mRNA (PMID 27188386)
- [NOG protein co-treated with entinostat co-treated with dorsomorphin co-treated with 4-(5-benzo(1,3)dioxol-5-yl-4-pyridin-2-yl-1H-imidazol-2-yl)benzamide] results in decreased expression of SERTAD4 mRNA (PMID 27188386)
- [NOG protein co-treated with entinostat co-treated with dorsomorphin co-treated with 4-(5-benzo(1,3)dioxol-5-yl-4-pyridin-2-yl-1H-imidazol-2-yl)benzamide] results in decreased expression of SESTD1 mRNA (PMID 27188386)
- [NOG protein co-treated with entinostat co-treated with dorsomorphin co-treated with 4-(5-benzo(1,3)dioxol-5-yl-4-pyridin-2-yl-1H-imidazol-2-yl)benzamide] results in decreased expression of SFRP2 mRNA (PMID 27188386)
- [NOG protein co-treated with entinostat co-treated with dorsomorphin co-treated with 4-(5-benzo(1,3)dioxol-5-yl-4-pyridin-2-yl-1H-imidazol-2-yl)benzamide] results in decreased expression of SH3RF1 mRNA (PMID 27188386)
- [NOG protein co-treated with entinostat co-treated with dorsomorphin co-treated with 4-(5-benzo(1,3)dioxol-5-yl-4-pyridin-2-yl-1H-imidazol-2-yl)benzamide] results in decreased expression of SHISAL1 mRNA (PMID 27188386)
- [NOG protein co-treated with entinostat co-treated with dorsomorphin co-treated with 4-(5-benzo(1,3)dioxol-5-yl-4-pyridin-2-yl-1H-imidazol-2-yl)benzamide] results in decreased expression of SIPA1L1 mRNA (PMID 27188386)
- [NOG protein co-treated with entinostat co-treated with dorsomorphin co-treated with 4-(5-benzo(1,3)dioxol-5-yl-4-pyridin-2-yl-1H-imidazol-2-yl)benzamide] results in decreased expression of SIX3 mRNA (PMID 27188386)
- [NOG protein co-treated with entinostat co-treated with dorsomorphin co-treated with 4-(5-benzo(1,3)dioxol-5-yl-4-pyridin-2-yl-1H-imidazol-2-yl)benzamide] results in decreased expression of SIX6 mRNA (PMID 27188386)
- [NOG protein co-treated with entinostat co-treated with dorsomorphin co-treated with 4-(5-benzo(1,3)dioxol-5-yl-4-pyridin-2-yl-1H-imidazol-2-yl)benzamide] results in decreased expression of SLC16A14 mRNA (PMID 27188386)
- [NOG protein co-treated with entinostat co-treated with dorsomorphin co-treated with 4-(5-benzo(1,3)dioxol-5-yl-4-pyridin-2-yl-1H-imidazol-2-yl)benzamide] results in decreased expression of SLC25A37 mRNA (PMID 27188386)
- [NOG protein co-treated with entinostat co-treated with dorsomorphin co-treated with 4-(5-benzo(1,3)dioxol-5-yl-4-pyridin-2-yl-1H-imidazol-2-yl)benzamide] results in decreased expression of SLC2A12 mRNA (PMID 27188386)
- [NOG protein co-treated with entinostat co-treated with dorsomorphin co-treated with 4-(5-benzo(1,3)dioxol-5-yl-4-pyridin-2-yl-1H-imidazol-2-yl)benzamide] results in decreased expression of SLC35E2A mRNA (PMID 27188386)
- [NOG protein co-treated with entinostat co-treated with dorsomorphin co-treated with 4-(5-benzo(1,3)dioxol-5-yl-4-pyridin-2-yl-1H-imidazol-2-yl)benzamide] results in decreased expression of SLC6A8 mRNA (PMID 27188386)
- [NOG protein co-treated with entinostat co-treated with dorsomorphin co-treated with 4-(5-benzo(1,3)dioxol-5-yl-4-pyridin-2-yl-1H-imidazol-2-yl)benzamide] results in decreased expression of SLC9B2 mRNA (PMID 27188386)
- [NOG protein co-treated with entinostat co-treated with dorsomorphin co-treated with 4-(5-benzo(1,3)dioxol-5-yl-4-pyridin-2-yl-1H-imidazol-2-yl)benzamide] results in decreased expression of SLITRK4 mRNA (PMID 27188386)
- [NOG protein co-treated with entinostat co-treated with dorsomorphin co-treated with 4-(5-benzo(1,3)dioxol-5-yl-4-pyridin-2-yl-1H-imidazol-2-yl)benzamide] results in decreased expression of SMAD2 mRNA (PMID 27188386)
- [NOG protein co-treated with entinostat co-treated with dorsomorphin co-treated with 4-(5-benzo(1,3)dioxol-5-yl-4-pyridin-2-yl-1H-imidazol-2-yl)benzamide] results in decreased expression of SMAD9 mRNA (PMID 27188386)
- [NOG protein co-treated with entinostat co-treated with dorsomorphin co-treated with 4-(5-benzo(1,3)dioxol-5-yl-4-pyridin-2-yl-1H-imidazol-2-yl)benzamide] results in decreased expression of SMIM11 mRNA (PMID 27188386)
- [NOG protein co-treated with entinostat co-treated with dorsomorphin co-treated with 4-(5-benzo(1,3)dioxol-5-yl-4-pyridin-2-yl-1H-imidazol-2-yl)benzamide] results in decreased expression of SMIM17 mRNA (PMID 27188386)
- [NOG protein co-treated with entinostat co-treated with dorsomorphin co-treated with 4-(5-benzo(1,3)dioxol-5-yl-4-pyridin-2-yl-1H-imidazol-2-yl)benzamide] results in decreased expression of SMOC1 mRNA (PMID 27188386)
- [NOG protein co-treated with entinostat co-treated with dorsomorphin co-treated with 4-(5-benzo(1,3)dioxol-5-yl-4-pyridin-2-yl-1H-imidazol-2-yl)benzamide] results in decreased expression of SMPD1 mRNA (PMID 27188386)
- [NOG protein co-treated with entinostat co-treated with dorsomorphin co-treated with 4-(5-benzo(1,3)dioxol-5-yl-4-pyridin-2-yl-1H-imidazol-2-yl)benzamide] results in decreased expression of SNAPC3 mRNA (PMID 27188386)
- [NOG protein co-treated with entinostat co-treated with dorsomorphin co-treated with 4-(5-benzo(1,3)dioxol-5-yl-4-pyridin-2-yl-1H-imidazol-2-yl)benzamide] results in decreased expression of SNTB2 mRNA (PMID 27188386)
- [NOG protein co-treated with entinostat co-treated with dorsomorphin co-treated with 4-(5-benzo(1,3)dioxol-5-yl-4-pyridin-2-yl-1H-imidazol-2-yl)benzamide] results in decreased expression of SOCS3 mRNA (PMID 27188386)
- [NOG protein co-treated with entinostat co-treated with dorsomorphin co-treated with 4-(5-benzo(1,3)dioxol-5-yl-4-pyridin-2-yl-1H-imidazol-2-yl)benzamide] results in decreased expression of SORCS1 mRNA (PMID 27188386)
- [NOG protein co-treated with entinostat co-treated with dorsomorphin co-treated with 4-(5-benzo(1,3)dioxol-5-yl-4-pyridin-2-yl-1H-imidazol-2-yl)benzamide] results in decreased expression of SORD mRNA (PMID 27188386)
- [NOG protein co-treated with entinostat co-treated with dorsomorphin co-treated with 4-(5-benzo(1,3)dioxol-5-yl-4-pyridin-2-yl-1H-imidazol-2-yl)benzamide] results in decreased expression of SOSTDC1 mRNA (PMID 27188386)
- [NOG protein co-treated with entinostat co-treated with dorsomorphin co-treated with 4-(5-benzo(1,3)dioxol-5-yl-4-pyridin-2-yl-1H-imidazol-2-yl)benzamide] results in decreased expression of SOX11 mRNA (PMID 27188386)
- [NOG protein co-treated with entinostat co-treated with dorsomorphin co-treated with 4-(5-benzo(1,3)dioxol-5-yl-4-pyridin-2-yl-1H-imidazol-2-yl)benzamide] results in decreased expression of SOX2-OT mRNA (PMID 27188386)
- [NOG protein co-treated with entinostat co-treated with dorsomorphin co-treated with 4-(5-benzo(1,3)dioxol-5-yl-4-pyridin-2-yl-1H-imidazol-2-yl)benzamide] results in decreased expression of SOX3 mRNA (PMID 27188386)
- [NOG protein co-treated with entinostat co-treated with dorsomorphin co-treated with 4-(5-benzo(1,3)dioxol-5-yl-4-pyridin-2-yl-1H-imidazol-2-yl)benzamide] results in decreased expression of SOX4 mRNA (PMID 27188386)
- [NOG protein co-treated with entinostat co-treated with dorsomorphin co-treated with 4-(5-benzo(1,3)dioxol-5-yl-4-pyridin-2-yl-1H-imidazol-2-yl)benzamide] results in decreased expression of SOX5 mRNA (PMID 27188386)
- [NOG protein co-treated with entinostat co-treated with dorsomorphin co-treated with 4-(5-benzo(1,3)dioxol-5-yl-4-pyridin-2-yl-1H-imidazol-2-yl)benzamide] results in decreased expression of SOX6 mRNA (PMID 27188386)
- [NOG protein co-treated with entinostat co-treated with dorsomorphin co-treated with 4-(5-benzo(1,3)dioxol-5-yl-4-pyridin-2-yl-1H-imidazol-2-yl)benzamide] results in decreased expression of SP8 mRNA (PMID 27188386)
- [NOG protein co-treated with entinostat co-treated with dorsomorphin co-treated with 4-(5-benzo(1,3)dioxol-5-yl-4-pyridin-2-yl-1H-imidazol-2-yl)benzamide] results in decreased expression of SPAG9 mRNA (PMID 27188386)
- [NOG protein co-treated with entinostat co-treated with dorsomorphin co-treated with 4-(5-benzo(1,3)dioxol-5-yl-4-pyridin-2-yl-1H-imidazol-2-yl)benzamide] results in decreased expression of SPON1 mRNA (PMID 27188386)
- [NOG protein co-treated with entinostat co-treated with dorsomorphin co-treated with 4-(5-benzo(1,3)dioxol-5-yl-4-pyridin-2-yl-1H-imidazol-2-yl)benzamide] results in decreased expression of SREK1IP1 mRNA (PMID 27188386)
- [NOG protein co-treated with entinostat co-treated with dorsomorphin co-treated with 4-(5-benzo(1,3)dioxol-5-yl-4-pyridin-2-yl-1H-imidazol-2-yl)benzamide] results in decreased expression of SSBP2 mRNA (PMID 27188386)
- [NOG protein co-treated with entinostat co-treated with dorsomorphin co-treated with 4-(5-benzo(1,3)dioxol-5-yl-4-pyridin-2-yl-1H-imidazol-2-yl)benzamide] results in decreased expression of ST6GAL2 mRNA (PMID 27188386)
- [NOG protein co-treated with entinostat co-treated with dorsomorphin co-treated with 4-(5-benzo(1,3)dioxol-5-yl-4-pyridin-2-yl-1H-imidazol-2-yl)benzamide] results in decreased expression of ST6GALNAC5 mRNA (PMID 27188386)
- [NOG protein co-treated with entinostat co-treated with dorsomorphin co-treated with 4-(5-benzo(1,3)dioxol-5-yl-4-pyridin-2-yl-1H-imidazol-2-yl)benzamide] results in decreased expression of ST8SIA2 mRNA (PMID 27188386)
- [NOG protein co-treated with entinostat co-treated with dorsomorphin co-treated with 4-(5-benzo(1,3)dioxol-5-yl-4-pyridin-2-yl-1H-imidazol-2-yl)benzamide] results in decreased expression of STK32A mRNA (PMID 27188386)
- [NOG protein co-treated with entinostat co-treated with dorsomorphin co-treated with 4-(5-benzo(1,3)dioxol-5-yl-4-pyridin-2-yl-1H-imidazol-2-yl)benzamide] results in decreased expression of STOX1 mRNA (PMID 27188386)
- [NOG protein co-treated with entinostat co-treated with dorsomorphin co-treated with 4-(5-benzo(1,3)dioxol-5-yl-4-pyridin-2-yl-1H-imidazol-2-yl)benzamide] results in decreased expression of STX17 mRNA (PMID 27188386)
- [NOG protein co-treated with entinostat co-treated with dorsomorphin co-treated with 4-(5-benzo(1,3)dioxol-5-yl-4-pyridin-2-yl-1H-imidazol-2-yl)benzamide] results in decreased expression of SULF1 mRNA (PMID 27188386)
- [NOG protein co-treated with entinostat co-treated with dorsomorphin co-treated with 4-(5-benzo(1,3)dioxol-5-yl-4-pyridin-2-yl-1H-imidazol-2-yl)benzamide] results in decreased expression of SYT11 mRNA (PMID 27188386)
- [NOG protein co-treated with entinostat co-treated with dorsomorphin co-treated with 4-(5-benzo(1,3)dioxol-5-yl-4-pyridin-2-yl-1H-imidazol-2-yl)benzamide] results in decreased expression of SYTL2 mRNA (PMID 27188386)
